CNIH2: pathway-derived functional interactions
Reactome functional interaction network. Organism: Homo sapiens.

CNIH2 is acted on by [catalysis] CSNK1D.
CNIH2 is functionally linked, without direction, to [same complex, same reaction] TRAPPC2B.
CNIH2 is functionally linked, without direction, to [same complex, shared input] GOLGA2, GORASP1, GRIA1, RAB1A, SAR1B, SEC13, SEC16A, SEC16B, SEC22B, SEC23A, SEC23IP, SEC24A, SEC24B, SEC24C, SEC24D, SEC31A, TFG, TRAPPC1, TRAPPC10, TRAPPC2L, TRAPPC3, TRAPPC4, TRAPPC5, TRAPPC6A, TRAPPC6B, TRAPPC9, USO1.
CNIH2 is functionally linked, without direction, to [shared input] BET1, GOSR2, SCFD1, STX5.